Wasl (MGI:MGI:1920428)
GO-CAM causal activity model. Organism: Mus musculus.

Annotated activities:
- Wasl acts causally upstream of or within not cell projection assembly [mutant phenotype: PMID 11559594]
- Wasl acts causally upstream of or within actin cytoskeleton organization (occurs in oocyte) [mutant phenotype: PMID 21874009]
- Wasl acts causally upstream of or within spindle localization (occurs in oocyte) [mutant phenotype: PMID 21874009]
- Wasl acts causally upstream of or within response to bacterium [mutant phenotype: PMID 11559594]
- Wasl acts causally upstream of or within protein-containing complex localization [mutant phenotype: PMID 21874009]
- Wasl acts causally upstream of or within actin nucleation [author statement supported by traceable reference: PMID 11559594]
- Wasl acts causally upstream of or within regulation of protein localization [mutant phenotype: PMID 22966049]
- Wasl has protein binding; input Snx18 [physical interaction: PMID 21148086]
- Wasl has protein binding; input Pacsin3 [physical interaction: PMID 11082044]
- Wasl has protein binding; input Pacsin1 [physical interaction: PMID 11082044]
- Wasl has protein binding; input Pacsin2 [physical interaction: PMID 11082044]
- Wasl has protein binding; input Actr3 [physical interaction: PMID 15247266]
Other statements:
- Wasl (located in actin cap (part of oocyte)) [direct assay: PMID 21874009]
- Wasl (located in cytoplasm) [curator inference: PMID 11559594]
- Wasl (located in lamellipodium) [direct assay: PMID 15148305]